Target: PEX13
Organism: Homo sapiens
Identifier: Q92968
Protein name: Peroxisomal membrane protein PEX13

Regulation collected from pathway and interaction resources:
PEX14 (Peroxisomal membrane protein PEX14) activates PEX13 [DOMINO, HINT, Lit-BM-17, SIGNOR, SPIKE; PMID 12096124, 11865044, 21525035, 15798189]
AR (Androgen receptor) regulates transcription of PEX13 [HTRIdb; PMID 20610535]
FOXP3 (Forkhead box protein P3) regulates transcription of PEX13 [HTRIdb; PMID 20554955]
Binding partners, no direction known: PEX13 [HINT, HPRD; PMID 12096124]; PEX19 [HINT, HPRD, IntAct, Lit-BM-17, SPIKE; PMID 10704444, 11390669, 12096124, 20531392, 17145710]; PEX5 [ELM, HINT, HPRD; PMID 11865044, 19584060, 30375424, 8858165]

Intercellular roles and location: intracellular, transmembrane, transmembrane predicted